# prominin 2
KEGG ortholog K15602
Symbol: PROM2

[Genes in model organisms]
* Homo sapiens (human): PROM2
* Rattus norvegicus (rat): Prom2
